# KHK
Organism: Homo sapiens
Modification: phosphorylation
Protein name: Ketohexokinase

Substrates and sites (the sources may list a subunit or partner of the modifying enzyme):
- PRPS1: Thr225 [SIGNOR; PMID 29074724]